microRNA: mmu-miR-450b-5p
Species: Mus musculus
Database: miRTarBase
Content: experimentally tested microRNA to target interactions; genes are those of the organism named

Repressed targets with strong evidence (2):
- Enox2 (ecto-NOX disulfide-thiol exchanger 2): Luciferase reporter assay, qRT-PCR, Western blot (site  ATGGTTTGTGGCTTTTTGCAAAA,  ATGGTTTGTGGCTTTAAGCTTTT); PMID 23665678
- Pax9 (paired box 9): Luciferase reporter assay, qRT-PCR, Western blot (site GCAATTGTTGAGATTTTGCAAAA, GCAATTGTTGAGATTAACCTTTT); PMID 23665678

Weak evidence from HITS-CLIP, PMID 19536157 (1):
Cabp5

Weak evidence from HITS-CLIP, PMID 21258322 (4):
Akap10 Dhdh Mdc1 Slc7a10

Weak evidence from HITS-CLIP, PMID 23142080 (29):
- Gm15455 (predicted gene 15455)
- Sel1l (sel-1 suppressor of lin-12-like (C. elegans))
- Bach2 (BTB and CNC homology, basic leucine zipper transcription factor 2)
- Hjurp (Holliday junction recognition protein)
- Pgm2l1 (phosphoglucomutase 2-like 1)
- Zbtb21 (zinc finger and BTB domain containing 21)
- Hoxc10 (homeobox C10)
- Ube2k (ubiquitin-conjugating enzyme E2K)
- Vcan (versican)
- Rell1 (RELT-like 1)
- Spen (spen family transcription repressor)
- Uqcc4 (ubiquinol-cytochrome c reductase complex assembly factor 4)
- Ralgps2 (Ral GEF with PH domain and SH3 binding motif 2)
- Ildr2 (immunoglobulin-like domain containing receptor 2)
- Ern2 (endoplasmic reticulum to nucleus signalling 2)
- Celf2 (CUGBP, Elav-like family member 2)
- Irak1 (interleukin-1 receptor-associated kinase 1)
- Cdh4 (cadherin 4)
- Ctdspl2 (CTD small phosphatase like 2)
- Ammecr1l (AMME chromosomal region gene 1-like)
- Tfb2m (transcription factor B2, mitochondrial)
- Prrg1 (proline rich Gla (G-carboxyglutamic acid) 1)
- Npm3 (nucleoplasmin 3)
- Fam227a (family with sequence similarity 227, member A)
- Ubxn2b (UBX domain protein 2B)
- Peg3 (paternally expressed 3)
- Dst (dystonin)
- Nos3 (nitric oxide synthase 3, endothelial cell)
- Sgms1 (sphingomyelin synthase 1)

Weak evidence from HITS-CLIP, PMID 23597149 (3):
Mllt1, Runx1, Stk10

Weak evidence from HITS-CLIP, PMID 25083871 (5):
- Cdyl2 (chromodomain protein, Y chromosome-like 2)
- Btnl9 (butyrophilin-like 9)
- Aff1 (AF4/FMR2 family, member 1)
- Zmat1 (zinc finger, matrin type 1)
- Cbx6 (chromobox 6)
